YGL114W (SGD:S000003082)
GO-CAM causal activity model. Organism: Saccharomyces cerevisiae S288C.

Annotated activities:
- YGL114W acts in oligopeptide transport [sequence similarity: PMID 11788967]
- YGL114W has oligopeptide transmembrane transporter activity [sequence similarity: PMID 11788967]
Other statements:
- YGL114W (located in fungal-type vacuole membrane) [high throughput direct assay: PMID 19001347]
- YGL114W (located in plasma membrane) [sequence similarity: PMID 11788967]